3 reactions in ModelSEED biochemistry, ordered through shared intermediates.

1. psicoselysine <=> fructoselysine
  RXN0-4841.c, rxn08531; EC 5.1.3.41; dG'0 0.0 +/- 0.0 kcal/mol (eQuilibrator)
2. ATP + fructoselysine <=> ADP + H+ + Fructoselysine 6-phosphate
  R08124, rxn11510; EC 2.7.1.-, 2.7.1.218; dG'0 -2.1 +/- 0.4 kcal/mol (eQuilibrator)
3. H2O + Fructoselysine 6-phosphate <=> L-Lysine + beta-D-Glucose 6-phosphate
  R08125, rxn15723; EC 3.5.-.-

These steps belong to the MetaCyc pathway fructoselysine and psicoselysine degradation.
Classes: Sugar Derivative Degradation; Secondary Metabolite Degradation; Degradation/Utilization/Assimilation